elongation factor 1-beta
KEGG ortholog K03232
Symbol: EEF1B

Functional classification
  KEGG Orthology (KO) > Brite Hierarchies > Protein families: genetic information processing > Translation factors
  Translation factors > Eukaryotic type > Elongation factors

Genes in model organisms
  Homo sapiens (human): EEF1B2
  Mus musculus (house mouse): Eef1b2
  Drosophila melanogaster (fruit fly): eEF1beta
  Caenorhabditis elegans (nematode): eef-1B.1
  Saccharomyces cerevisiae (budding yeast): EFB1
  Arabidopsis thaliana (thale cress): eEF-1Bb1, AT2G18110, AT5G12110, AT5G19510
  Rattus norvegicus (rat): Eef1b2
  Danio rerio (zebrafish): eef1b2
  Schizosaccharomyces pombe (fission yeast): tef5
  Oryza sativa japonica (Japanese rice): 4333079, 4343894, EF-1-beta

Cross-references
  COG: COG2092
  GO: 0003746

References
  Carr-Schmid A et al. Mutations in elongation factor 1beta, a guanine nucleotide exchange factor, enhance translational fidelity. Mol Cell Biol 19:5257-66 (1999) doi:10.1128/MCB.19.8.5257
